Organism: Agathobaculum desmolans (strain ATCC 43058 / JCM 6566 / CCUG 27818) (Eubacterium desmolans)

Member: 20beta-hydroxysteroid dehydrogenase, gene desE, UniProt P0DY77, EC 1.1.1.442
  cortisol + NADH + H(+) => 20beta-dihydrocortisol + NAD(+) [RHEA:86103] PMID:28314858
  20beta-dihydro-11-deoxycortisol + NAD(+) = 11-deoxycortisol + NADH + H(+) [RHEA:86115] PMID:28314858
  5beta-pregnan-3alpha,11beta,17alpha,20beta,21-pentol + NAD(+) = tetrahydrocortisol + NADH + H(+) [RHEA:86111] PMID:28314858
  20beta-dihydrocorticosterone + NAD(+) = corticosterone + NADH + H(+) [RHEA:86119] PMID:28314858
  Evidence for the pathway: curator inference (PMID:28314858)

Pathway: Steroid metabolism in Agathobaculum desmolans (strain ATCC 43058 / JCM 6566 / CCUG 27818) (Eubacterium desmolans).
